Pathway figure: MicroRNAs in Proteostasis Decline and Protein Aggregation during Brain and Skeletal Muscle Aging
Paper: The Role of MicroRNAs in Proteostasis Decline and Protein Aggregation during Brain and Skeletal Muscle Aging. Stephany Francisco, et al. Int J Mol Sci. 2022 Mar;23(6):3232. PMC8955204, F1
Candidate Homo sapiens genes, from OCR of the figure and alias matching: MFN2, MIR27B, MIR224, IGFBP3, TRIM63, PSMD3, MTOR, IGF1, RPTOR, PDK1
Candidate Mus musculus genes, from OCR of the figure and alias matching: Mfn2, Mir27b, Mir206, Igfbp3, Trim63, Psmd3, Mtor, Igf1, Rptor, Pdk1

Caption: Role of miRNAs in proteostasis imbalance during mammalian aging. Aging can lead to the upregulation of miRNAs in brain and skeletal muscle tissue, repressing the translation of proteostasis-associated target genes. MiR-34a, miR-24, miR-27b, miR-124, miR-224, miR-290, miR-351, miR-488, and miR-127-5p have proteostasis-associated target genes, mainly pertaining to the unfolded protein response (UPR) and the ubiquitin–proteasome system (UPS), which are implicated in mammalian brain aging (green headings). MiR-1, miR-23a, miR-99a-5p, miR-99b-5p, miR-100-5p, miR-199a, miR196b-5p, miR-206, miR-378, and miR-486-5p modulate target genes that are part of the autophagy–lysosomal pathway (ALP), with many genes belonging to the AKT/mTOR/FOXO signaling pathways. These miRNAs have been linked specifically to skeletal-muscle aging in mammals in the non-disease context (blue headings).
